Chl1
Organism: Mus musculus
Protein name: Neural cell adhesion molecule L1-like protein

Ligands in cell-cell communication lists:
- Alcam (CD166 antigen): listed by ConnectomeDB2025, LIANA mouse consensus; PMID 31300520
- Fstl5 (Follistatin-related protein 5): listed by LIANA mouse consensus